A KEGG ortholog group

[Pathways]
Two-component system (map02020)
Quorum sensing (map02024)

Name of this ortholog: lantibiotic leader peptide-processing serine protease
KEGG ortholog K20486
Symbol: nisP, epiP
EC: 3.4.21.-
